NPPB (natriuretic peptide B)
Signalling relations curated in SPIKE. Organism: Homo sapiens.

Interacts with: EWSR1 (IP) [PMID 16189514, 16713569]